Amino Acid Metabolism:Lysine biosynthesis:Lysine degradation in an organism that the file does not name
Subsystem of OptFlux repository model iCY1106, a genome-scale metabolic model of an organism that the file does not name. It holds 2 reactions and 3 genes.

1. 2-aminoadipate transaminase, EC 2.6.1.39, 2.6.1.57
   l-glutamate + 2-oxoadipate <-> 2-oxoglutarate + l-2-aminoadipate  (cytoplasm)
   Genes: (MA-139-45) or (MA-270-196)

2. 2-aminoadipate transaminase, EC 2.6.1.57
   l-glutamate + 2-oxoadipate <-> 2-oxoglutarate + l-2-aminoadipate  (mitochondrion)
   Genes: MA-073-575